luteolin 4'-O-beta-D-glucoside (cpd39677) in ModelSEED biochemistry

formula C21H19O11, charge -1; SMILES O=c1cc(-c2ccc(O[C@@H]3O[C@H](CO)[C@@H](O)[C@H](O)[C@H]3O)c(O)c2)oc2cc([O-])cc(O)c12; InChIKey UHNXUSWGOJMEFO-QNDFHXLGSA-M

Synonyms: 5,7,3'-trihydroxyflavone 4'-O-beta-D-glucopyranoside; luteolin 4'-O-beta-D-glucopyranoside

MetaCyc CPD-25365; ChEBI 187903

Formed in:
- beta-D-Glucose + Luteolin => H2O + luteolin 4'-O-beta-D-glucoside (rxn56761)
- D-Glucose + Luteolin => H2O + luteolin 4'-O-beta-D-glucoside (rxn59035)